loxoribine
Homo sapiens, Comparative Toxicogenomics Database, MeSH C068562

Effects on cell and tissue processes:
- loxoribine results in increased autophagy, in Caco-2 Cells (PMID 19527683)
